DPYSL5 (dihydropyrimidinase-like 5)
Signalling relations curated in SPIKE. Organism: Homo sapiens.

- Interacts with: FES (IP) [PMID 16189514]; HSPA5 (IP) [PMID 16169070]; DPYS (IP) [PMID 16189514]